Organism: Homo sapiens

Complexes listed under this subunit:
- NGF-TrkA complex: NGF x2, [this subunit] x2 [CORUM, Compleat, PDB; PMID 10490030; PDB:1www, PDB:2ifg]
- [this subunit] x2 [PDB; PDB:6dkw, PDB:1wwa, PDB:8yte, PDB:7n3t, PDB:4f0i, PDB:4aoj, PDB:6iqn, PDB:6pme]

Subunit: NTRK1